The modulation of downstream signaling pathways of the brain derived neurotrophic factors (BDNF) by glucocorticoids (GCs)
Diabetes-associated depression: The serotonergic system as a novel multifunctional target. Visakh Prabhakar, et al. Indian J Pharmacol. 2015 Jan-Feb;47(1):4-10. PMC4375817, Figure 3

Schematic representation of the modulation of downstream signaling pathways of the brain derived neurotrophic factors (BDNF) by glucocorticoids (GCs). BDNF bind to their cognate tyrosine kinases receptor to initiate downstream signaling events which is inhibited by GCs. BDNF through Phospholipase C-γ/protein kinase C pathway through a cascade involving phosphatidylinositol 4,5-bisphosphate, inositol triphosphate, leads to release of intracellular calcium (Ca2+) and regulates synaptic plasticity. BDNF activated Ras/extracellular signal-regulated kinase (ERK)/mitogen-activated protein kinase/ERK kinases)/cyclic AMP response element-binding protein signaling is involved in cell proliferation, differentiation and protection of neurons. BDNF signaling causes deactivation of C-jun N-terminal kinase, thereby inhibiting destabilization of microtubules and maintaining neuronal dynamic stability. DAG=Diacylglycerol, Nf-Kb=Nuclear factor kappalight- chain-enhancer of activated B cells, Src homology region two domain-containing phosphatase-2, p75 neurotrophin receptor, Grb- 2=Growth factor receptor-bound protein 2[]

Automatic matches of the figure's words to Homo sapiens gene names (unchecked): BDNF, GRB2, GC
